pathway: Carbon fixation in photosynthetic organisms

ModelSEED model template for mycobacteria. Each reaction is followed by the functional roles that bring it into a model.

Phosphate + D-fructose-6-phosphate => H2O + Acetylphosphate + D-Erythrose4-phosphate (rxn00548; conditional)
  requires: Fructose-6-phosphate phosphoketolase (EC 4.1.2.22)
Sedoheptulose 1,7-bisphosphate <=> Glycerone-phosphate + D-Erythrose4-phosphate (rxn01334; conditional)
  requires: Fructose-bisphosphate aldolase class II (EC 4.1.2.13) OR Fructose-bisphosphate aldolase class I (EC 4.1.2.13)
D-fructose-6-phosphate + Glyceraldehyde3-phosphate <=> D-Xylulose5-phosphate + D-Erythrose4-phosphate (rxn00785; conditional)
  requires: Transketolase (EC 2.2.1.1) OR Transketolase, C-terminal section (EC 2.2.1.1) OR Transketolase, N-terminal section (EC 2.2.1.1)
Phosphate + D-Xylulose5-phosphate => H2O + Glyceraldehyde3-phosphate + Acetylphosphate (rxn01187; conditional)
  requires: Xylulose-5-phosphate phosphoketolase (EC 4.1.2.9) OR phosphoketolase (EC 4.1.2.9)
Glyceraldehyde3-phosphate + Sedoheptulose7-phosphate <=> ribose-5-phosphate + D-Xylulose5-phosphate (rxn01200; conditional)
  requires: Transketolase (EC 2.2.1.1) OR Transketolase, C-terminal section (EC 2.2.1.1) OR Transketolase, N-terminal section (EC 2.2.1.1)
ribose-5-phosphate <=> D-Ribulose5-phosphate (rxn00777; conditional)
  requires: Ribose 5-phosphate isomerase A (EC 5.3.1.6) OR Ribose 5-phosphate isomerase B (EC 5.3.1.6) OR ribose-5-phosphate isomerase (EC 5.3.1.6)
ATP + D-Ribulose5-phosphate <=> ADP + H+ + D-Ribulose 1,5-bisphosphate (rxn01111; conditional)
  requires: Phosphoribulokinase (EC 2.7.1.19)
H2O + CO2 + D-Ribulose 1,5-bisphosphate <=> 2 H+ + 2 3-Phosphoglycerate (rxn00018; conditional)
  requires: Ribulose bisphosphate carboxylase (EC 4.1.1.39) OR Ribulose bisphosphate carboxylase large chain (EC 4.1.1.39) OR Ribulose bisphosphate carboxylase small chain (EC 4.1.1.39)
ATP + Volemulose <=> ADP + H+ + Sedoheptulose7-phosphate (rxn01344; conditional)
Glyceraldehyde3-phosphate + Sedoheptulose7-phosphate <=> D-Xylulose5-phosphate + alpha-D-Ribose 5-phosphate (rxn15228; gapfilling)
alpha-D-Ribose 5-phosphate <=> D-Ribulose5-phosphate (rxn15114; gapfilling)
H2O + Sedoheptulose 1,7-bisphosphate => Phosphate + Sedoheptulose7-phosphate (rxn01345; conditional)
  requires: Sedoheptulose-1,7-bisphosphatase (EC 3.1.3.37)
ATP + beta-D-Sedoheptulose => ADP + H+ + Sedoheptulose7-phosphate (rxn15272; gapfilling)
Phosphate + beta-D-Fructose 6-phosphate => H2O + Acetylphosphate + D-Erythrose4-phosphate (rxn15060; gapfilling)